A KEGG ortholog group

## Reactions catalysed
  L-Histidine + 3 S-Adenosyl-L-methionine + H+ <=> Hercynine + 3 S-Adenosyl-L-homocysteine (R01169)

## Pathways
  Histidine metabolism (map00340)
  Metabolic pathways (map01100)
  Biosynthesis of secondary metabolites (map01110)

## Modules
  Ergothioneine biosynthesis, bacteria, histidine => ergothioneine (M01062)
  Ergothioneine anaerobic biosynthesis, histidine => ergothioneine (M01063)

## Functional classification
  Enzymes > 2. Transferases > 2.1  Transferring one-carbon groups > 2.1.1  Methyltransferases > 2.1.1.44  this ortholog

Name of this ortholog: L-histidine Nalpha-methyltransferase
KEGG ortholog K18911
Symbol: egtD
EC: 2.1.1.44

## Genes in model organisms
  Mycobacterium tuberculosis H37Rv: egtD
  Synechocystis sp. PCC 6803: slr0865

## Cross-references
  COG: COG4301
  GO: 0052706

## References
  Seebeck FP. In vitro reconstitution of Mycobacterial ergothioneine biosynthesis. J Am Chem Soc 132:6632-3 (2010) doi:10.1021/ja101721e
